References for The Outer Membrane Protein YaiO (YaiO) Family (TC 1.B.95)
============================================================

Shahein, M.A., A.N. Dapgh, E. Kamel, S.F. Ali, E.A. Khairy, H.A. Abuelhag, and A.S. Hakim. (2021). Advanced molecular characterization of enteropathogenic isolated from diarrheic camel neonates in Egypt. Vet World 14: 85-91.